# 2,3,4,5-Tetrachloro-4'-biphenylol
KEGG compound C14190
Also called: 4-Hydroxy-2',3',4'-5'-tetrachlorobiphenyl

Properties
* Formula: C12H6Cl4O
* Exact mass: 305.9173
* Mol weight: 307.9874

Cross-references
* CAS: 67651-34-7
* PubChem: 7847000
* ChEBI: 34220
* NIKKAJI: J542.778I
